Reaction: H2O + G10499(n+m) <=> G10499(n) + G10499(m)
KEGG reaction R06206

[Equation]
H2O + G10499(n+m) <=> G10499(n) + G10499(m)

[Compounds]
  H2O (C00001, H2O)

[Enzymes]
  levanase (EC 3.2.1.65)

[Comment]
  Same as: R05624
